MNXR193034: reaction in the MetaNetX namespace

Reaction: NADH (MNXM10) + 2-(methylsulfanyl)acetaldehyde (MNXM115325) + H(+) (MNXM1) = 2-(methylsulfanyl)ethanol (MNXM35314) + NAD(+) (MNXM8)
Mass and charge balanced.
EC numbers: 1.1.1

The same reaction in each source database:
- MetaCyc RXN-21319: (2-methylsulfanyl)ethanol + NAD+ <= (2-methylsulfanyl)acetaldehyde + NADH + H+
